AZD7648
Type: synthetic organic

Targets:
- phosphatidylinositol-4,5-bisphosphate 3-kinase catalytic subunit alpha [PIK3CA] (inhibitor, inhibition; pIC50 7.0; human; PMID 31851518)
- phosphatidylinositol-4,5-bisphosphate 3-kinase catalytic subunit gamma [PIK3CG] (inhibitor, inhibition; pIC50 7.3; human; PMID 31851518)
- protein kinase, DNA-activated, catalytic subunit [PRKDC] (inhibitor, inhibition, selective; pIC50 7.0; human; PMID 31851518)
- protein kinase, DNA-activated, catalytic subunit [PRKDC] (inhibitor, inhibition, selective; pIC50 9.2; human; PMID 31851518)